Pathway figure: Plasma membrane damage activates the CWI pathway and the Ca2+-dependent signaling cascade in budding yeast.Purple circles indicate the components of the CWI pathway
Paper: A new cell cycle checkpoint that senses plasma membrane/cell wall damage in budding yeast. Keiko Kono, et al. Bioessays. ;39(4):10.1002/bies.201600210. PMC5743202, Figure 1
Candidate Homo sapiens genes, from OCR of the figure and alias matching: MAPK3, MAPK14, MAPK1, MAPK13, MAPK9, KRIT1, EXOC1, MAPK11, MAPK12, MAPK10, MAPK8

Caption: Plasma membrane damage activates the CWI pathway and the Ca2+-dependent signaling cascade in budding yeast.Purple circles indicate the components of the CWI pathway. Pink circles indicate the components of the Ca2+-dependent pathways.
